OSBPL1A, oxysterol binding protein-like 1A (Macaca mulatta)

Lipid-related gene in the LIPID MAPS Proteome Database (LMP014462). Gene ID 677867. UniProt F7FVC8.

Alternate names: oxysterol binding protein-like 1A; oxysterol binding protein-like protein 1A;
Map Location: chromosome:18
Similarity: Belongs to the OSBP family.
Similarity: Contains 3 ANK repeats.
GO function: cholesterol binding (IEA)
GO process: lipid transport (IEA)
GO component: extracellular vesicular exosome (IEA); late endosome (IEA); nucleus (IEA)
Domains: Ankyrin repeat; Ankyrin repeat-containing domain; Oxysterol-binding protein; Oxysterol-binding protein, conserved site; Pleckstrin homology domain; Pleckstrin homology-like domain